Organism: Homo sapiens

Ligands in cell-cell communication lists:
1. Androsterone: listed by MEBOCOST, MetaLinksDB; metabolite nuclear receptor; metabolite activation
2. Androsterone (made or released through HSD17B6): listed by CellChatDB v2, CellPhoneDB v5; Androsterone signalling; non-protein signaling; Signaling by Steroids; ligand-receptor
3. Chenodeoxycholic acid: listed by MEBOCOST, MetaLinksDB; metabolite nuclear receptor; metabolite activation; metabolite binding; score 991; PMID 20615454
4. 17-Epiestriol: listed by MetaLinksDB; metabolite binding; score 393
5. 17-Hydroxyprogesterone: listed by MetaLinksDB; metabolite binding; score 443
6. 17a-Ethynylestradiol: listed by MetaLinksDB; metabolite binding; score 294
7. 22HC (made or released through CYP11A1): listed by CellChatDB v2; 27HC signalling; non-protein signaling
8. 22HC (made or released through CYP3A4): listed by CellChatDB v2; 27HC signalling; non-protein signaling
9. 22Hydroxycholesterol (made or released through CYP11A1): listed by CellPhoneDB v5; Signaling by Steroids; ligand-receptor
10. 22Hydroxycholesterol (made or released through CYP3A4): listed by CellPhoneDB v5; Signaling by Steroids; ligand-receptor
11. 22b-Hydroxycholesterol: listed by MetaLinksDB; metabolite activation
12. 5b-Dihydrotestosterone: listed by MetaLinksDB; metabolite binding; score 212
13. 7a-Hydroxy-5b-cholanic acid: listed by MetaLinksDB; metabolite binding; score 316
14. 9-cis-Retinoic acid: listed by MetaLinksDB; metabolite binding; score 517
15. Aldosterone: listed by MetaLinksDB; metabolite binding; score 358
16. Androstanedione: listed by MetaLinksDB; metabolite binding; score 290
17. Androstenedione: listed by MetaLinksDB; metabolite binding; score 284
18. Androstenol: listed by MetaLinksDB; metabolite binding; score 534
19. Bexarotene: listed by MetaLinksDB; metabolite binding; score 416
20. Budesonide: listed by MetaLinksDB; metabolite binding; score 322
21. CYP11A1 (Cholesterol side-chain cleavage enzyme, mitochondrial): listed by OmniPath ligrecextra
22. CYP3A4 (Cytochrome P450 3A4): listed by OmniPath ligrecextra
23. Calcitriol: listed by MetaLinksDB; metabolite binding; score 565
24. Chenodeoxycholic acid glycine conjugate: listed by MetaLinksDB; metabolite binding; score 349; score 362
25. Cholic acid: listed by MetaLinksDB; metabolite binding; score 907; metabolite activation
26. Crustecdysone: listed by MetaLinksDB; metabolite binding; score 334
27. Danazol: listed by MetaLinksDB; metabolite binding; score 347
28. Deoxycholic acid: listed by MetaLinksDB; metabolite activation; score 826
29. Desoximetasone: listed by MetaLinksDB; metabolite binding; score 389
30. Dexamethasone: listed by MetaLinksDB; metabolite binding; score 300
31. Dihydrotestosterone: listed by MetaLinksDB; metabolite binding; score 436
32. Epitestosterone: listed by MetaLinksDB; metabolite binding; score 291
33. Estradiol: listed by MetaLinksDB; metabolite binding; score 511
34. Ethynodiol Diacetate: listed by MetaLinksDB; metabolite binding; score 351
35. Flunisolide: listed by MetaLinksDB; metabolite binding; score 294
36. Fluocinonide: listed by MetaLinksDB; metabolite binding; score 437
37. Fluorometholone: listed by MetaLinksDB; metabolite binding; score 249
38. Flurandrenolide: listed by MetaLinksDB; metabolite binding; score 346
39. Fluticasone propionate: listed by MetaLinksDB; metabolite binding; score 385
40. Glycocholic acid: listed by MetaLinksDB; metabolite activation; score 756
41. HSD17B6 (17-beta-hydroxysteroid dehydrogenase type 6): listed by OmniPath ligrecextra
42. Isoursodeoxycholic acid: listed by MetaLinksDB; metabolite binding; score 794
43. Liothyronine: listed by MetaLinksDB; metabolite binding; score 335
44. Lithocholic acid: listed by MetaLinksDB; metabolite binding; score 983; metabolite inhibition; metabolite activation
45. Methyltestosterone: listed by MetaLinksDB; metabolite binding; score 352
46. Mifepristone: listed by MetaLinksDB; metabolite binding; score 509
47. Nandrolone: listed by MetaLinksDB; metabolite binding; score 363
48. Norethindrone: listed by MetaLinksDB; metabolite binding; score 446
49. Oleic acid: listed by MetaLinksDB; metabolite binding; score 456
50. PA(16:0/16:0): listed by MetaLinksDB; metabolite binding; score 484
51. Prednisolone: listed by MetaLinksDB; metabolite binding; score 306
52. Progesterone: listed by MetaLinksDB; metabolite binding; score 441
53. Spironolactone: listed by MetaLinksDB; metabolite binding; score 227
54. Stanozolol: listed by MetaLinksDB; metabolite binding; score 301
55. Sulfate: listed by MetaLinksDB; metabolite binding; score 800
56. Taurochenodesoxycholic acid: listed by MetaLinksDB; metabolite binding; score 473
57. Testosterone: listed by MetaLinksDB; metabolite binding; score 369
58. Testosterone Propionate: listed by MetaLinksDB; metabolite binding; score 310
59. Ursodeoxycholic acid: listed by MetaLinksDB; metabolite activation; score 817
60. all-trans-Retinoic acid: listed by MetaLinksDB; metabolite binding; score 845; metabolite activation

Receptor: NR1H4
Protein name: Bile acid receptor